One subsystem of Larocque2014 - Metabolic reconstruction of Clostridium difficile pathogenic strain 630 (iMLTC806cdf) (BioModels MODEL1409240004), a genome-scale metabolic model of Clostridioides difficile 630: 26 reactions.

reaction | equation | compartment | EC | gene rule | PMID
1-phosphofructokinase | ATP + fructose-1-phosphate → ADP + fructose-1,6-bisphosphate | cytosol | 2.7.1.56 | - | -
fructose-bisphosphatase | H2O + fructose-1,6-bisphosphate → phosphate + D-fructose-6-phosphate | cytosol | 3.1.3.11 | - | -
UTP:D-fructose-6-phosphate 1-phosphotransferase | UTP + D-fructose-6-phosphate → UDP + fructose-1,6-bisphosphate | cytosol | 2.7.1.11 | - | -
D-fructose 1,6-bisphosphate D-glyceraldehyde-3-phosphate-lyase | dihydroxyacetone phosphate + D-glyceraldehyde-3-phosphate ⇌ fructose-1,6-bisphosphate | cytosol | 4.1.2.13 | - | -
sedoheptulose-7-phosphate:D-glyceraldehyde-3-phosphate glyceronetransferase | D-sedoheptulose-7-phosphate + D-glyceraldehyde-3-phosphate ⇌ D-fructose-6-phosphate + D-erythrose-4-phosphate | cytosol | 2.2.1.2 | - | -
sedoheptulose 1,7-bisphosphate D-glyceraldehyde-3-phosphate-lyase | sedoheptulose 1,7-bisphosphate ⇌ dihydroxyacetone phosphate + D-erythrose-4-phosphate | cytosol | 4.1.2.13 | - | -
L-fuculose-1-phosphate lactaldehyde-lyase | L-fuculose 1-phosphate ⇌ (S)-lactaldehyde + dihydroxyacetone phosphate | cytosol | 4.1.2.17 | - | -
ITP:D-fructose-6-phosphate 1-phosphotransferase | ITP + D-fructose-6-phosphate → IDP + fructose-1,6-bisphosphate | cytosol | 2.7.1.11 | - | -
mannose-6-phosphate isomerase | D-mannose 6-phosphate ⇌ D-fructose-6-phosphate | cytosol | 5.3.1.8 | - | -
CTP:D-fructose-6-phosphate 1-phosphotransferase | D-fructose-6-phosphate + CTP → CDP + fructose-1,6-bisphosphate | cytosol | 2.7.1.11 | - | -
ATP:D-fructose-6-phosphate 1-phosphotransferase | ATP + D-fructose-6-phosphate → ADP + fructose-1,6-bisphosphate | cytosol | 2.7.1.11 | - | -
D-sobitol-6-phosphate:NAD+ 2-oxidoreductase | NAD+ + D-sorbitol-6-phosphate → NADH + H+ + D-fructose-6-phosphate | cytosol | 1.1.1.140 | - | -
ATP:D-hexose 6 phosphotransferase alpha galactose | ATP + alpha-D-galactose → ADP + D-galactose 6-phosphate | cytosol | 2.7.1.1 | - | -
ATP:D-hexose 6 phosphotransferase mannose | ATP + alpha-D-mannose → ADP + D-mannose 6-phosphate | cytosol | 2.7.1.1 | - | -
phosphomannomutase | D-mannose 6-phosphate → alpha-D-mannose 1-phosphate | cytosol | 5.4.2.8 | - | -
mannose-1-phosphate guanylyltransferase (GDP) | GDP + alpha-D-mannose 1-phosphate ⇌ phosphate + GDP-alpha-D-mannose | cytosol | 2.7.7.22 | - | -
mannose-1-phosphate guanylyltransferase (GTP) | GTP + alpha-D-mannose 1-phosphate → diphosphate + GDP-alpha-D-mannose | cytosol | 2.7.7.13 | - | -
ATP:D-hexose 6 phosphotransferase beta galactose | ATP + beta-D-galactose → ADP + D-galactose 6-phosphate | cytosol | 2.7.1.1 | - | -
ATP:sedoheptulose-7-phosphate 1-phosphotransferase | ATP + D-sedoheptulose-7-phosphate → ADP + sedoheptulose 1,7-bisphosphate | cytosol | 2.7.1.11 | - | -
alpha-D-Glucose aldose-ketose-isomerase | alpha-D-glucose ⇌ D-fructose | cytosol | 5.3.1.5 | - | -
ATP:D-fructose 6-phosphotransferase | ATP + D-fructose → ADP + D-fructose-6-phosphate | cytosol | 2.7.1.4 | - | -
sorbitol dehydrogenase | NAD+ + D-sorbitol ⇌ NADH + H+ + D-fructose | cytosol | 1.1.1.14 | - | -
mannitol-1-phosphate 5-dehydrogenase | NAD+ + mannitol-1-phosphate → NADH + H+ + D-fructose-6-phosphate | cytosol | 1.1.1.17 | - | -
UTP hexose-1-phosphate uridylyltransferase | UTP + alpha-D-galactose 1-phosphate ⇌ diphosphate + UDP-D-galactose | cytosol | 2.7.7.10 | - | -
fructose-bisphosphate aldolase | fructose-1-phosphate → D-glyceraldehyde + dihydroxyacetone phosphate | cytosol | 4.1.2.13 | - | -
Fructokinase | ATP + beta-D-fructofuranose → ADP + D-fructose-6-phosphate | cytosol | 2.7.1.4 | - | -

Subsystem: Fructose and mannose metabolism